Organism: Shewanella oneidensis MR-1
Source: RegPrecise 3
Regulator type: Transcription factor
Regulation mode: repressor (activator)
Size: 58 genes in 32 operons
Method: comparative genomics reconstruction; positions are relative to the first gene's start codon

Regulated operons:
- SO0719. Site: AGGTAGGAACAATTCTCATTT at -40 (score 4.9). Genes: SO0719: TonB-dependent receptor.
- SO2426. Site: AAATGATATTGATTCTCGTTT at -2 (score 5.6). Genes: SO2426: Two component transcriptional regulator, Winged helix family.
- SO2841. Site: GACTGATAATAGTTTTCATTT at -60 (score 5.4). Genes: SO2841: Hypothetical protein.
- SO4423.1. Site: TAATAAAAATCGTTACCATTT at -98 (score 5.4). Genes: SO4423.1: TonB-dependent ferric achromobactin receptor.
- SO0798-SO0797. Site: AAATAATAACAATTCTCATTT at -62 (score 6.1). Genes: SO0798: TonB-dependent outer membrane receptor; SO0797: Periplasmic thioredoxin-family protein.
- pubA-pubB-pubC-putA-putB. Site: AGATGAGAACGATTTGCATTT at -208 (score 5.7). Genes: pubA (SO3030): Putrescine monooxygenase, PubA; pubB (SO3031): N-hydroxyputrescine-succinyl CoA transferase, PubB; pubC (SO3032): NTP-dependent putrebactin synthetase, PubC; putA (SO3033): TonB-dependent ferric putrebactin siderophore receptor, PutA; putB (SO3034): Ferric putrebactin reductase, PutB.
- SO3344. Site: AAATGATAATGATTATCAGTT at -44 (score 6). Genes: SO3344: Hypothetical inner membrane protein.
- SO4740. Site: TAATGAGAATTGTTATCATCT at -60 (score 6). Genes: SO4740: Conserved hypothetical inner membrane protein.
- SO3914-piuC. Site: AAATGATAATAATTATTGATC at -108 (score 5.1). Genes: SO3914: TonB-dependent siderophore receptor; piuC (SO3913): Iron-uptake factor PiuC.
- SO1755. Site: AATTGAAAATGATTTTCACTG at -30 (score 5.3). Genes: SO1755: Phosphomannomutase (EC 5.4.2.8) clustering with Aga operon.
- SO1482. Site: GGATGGAAATCATTATCATTC at -49 (score 5). Genes: SO1482: TonB-dependent receptor.
- SO3062. Site: TGTTGAGAACAATTCTCATCT at -67 (score 5.5). Genes: SO3062: Hypothetical inner membrane protein.
- SO1580. Site: ATGTGAGAATTATTCTCATCT at -82 (score 5.5). Genes: SO1580: TonB-dependent heme receptor.
- tonB-exbB-exbD-hmuB-hmuC-hmuD. Site: AAATAGAAATCATTATCATTT at -97 (score 5.7). Genes: tonB (SO3670): TonB mediated energy transduction system, energy transducer component, TonB; exbB (SO3671): TonB mediated energy transduction system, inner membrane component, ExbB; exbD (SO3672): TonB mediated energy transduction system, inner membrane component, ExbD; hmuB (SO3673): ABC hemin transporter, periplasmic ligand-binding subunit, HmuB; hmuC (SO3674): ABC hemin transporter, inner membrane subunit, HmuC; hmuD (SO_3675): ABC hemin transporter, ATPase subunit, HmuD.
- bfr2-bfr1. Site: TAATGAGAATGCTTTTAATTA at -125 (score 5.2). Genes: bfr2 (SO1111): Bacterioferritin subunit 2; bfr1 (SO1112): Bacterioferritin subunit 1.
- bfd. Site: ATTTGATAAGCGTTTTCATTT at -55 (score 5.3). Genes: bfd (SO0583): Bacterioferritin-associated ferredoxin.
- mtrD-mtrE-mtrF. Site: TAACGATAATAGTTTTCAATT at -370 (score 5.4). Genes: mtrD (SO1782): Periplasmic decaheme cytochrome c, MtrD; mtrE (SO1781): Outer membrane protein, MtrE; mtrF (SO1780): Surface localized decaheme cytochrome c lipoprotein, MtrF.
- ftn. Site: AAATGAAAATCATTTTTATCA at -133 (score 5.7). Genes: ftn (SO0139): Ferritin, Ftn.
- feoA-feoB. Site: AATTGAAAACTATTATCGTTA at -121 (score 5.4). Genes: feoA (SO1783): Ferrous iron transport protein A; feoB (SO1784): Ferrous iron transport protein B.
- omcA. Site: TAATGAGATTTGTTCTTATTT at -64 (score 5.6). Genes: omcA (SO1779): Surface localized decaheme cytochrome c lipoprotein, OmcA.
- hmuA-huvX-SO3667. Site: AAATGATAATGATTTCTATTT at -169 (score 5.7). Genes: hmuA (SO3669): TonB-dependent haem/haemoglobin receptor, HmuA; huvX (SO3668): Putative heme iron utilization protein; SO3667: Pyridoxamine 5'-phosphate oxidase-related putative heme iron utilization protein.
- SO1188-SO1189-SO1190. Site: TTTTGATAATAAATATCATTT at -185 (score 5.4). Genes: SO1188: Inner membrane protein with PepSY TM helix; SO1189: Putative exported protein; SO1190: putative exported protein.
- SO0447-SO0448-SO0449. Site: TATTGCGAACTATTCTCATCA at -146 (score 5.2). Genes: SO0447: Iron-regulated inner membrane protein; SO0448: Iron-regulated inner membrane protein; SO0449: Iron-regulated membrane protein.
- SO4700. Site: AAATCAAATCCATTCTCATTA at -86 (score 5.3). Genes: SO4700: Hypothetical outer membrane protein.
- irgA. Site: TATTGAAAATTATTATCATTT at -50 (score 6.1). Genes: irgA (SO_4523): TonB-dependent receptor.
- viuA. Site: AAATGATATTGGTTATCAATT at -100 (score 5.8). Genes: viuA (SO4516): TonB-dependent receptor.
- fbpA-fbpB-fbpC. Site: AACTGATAACTATTATCATTA at -76 (score 5.7). Genes: fbpA (SO0744): ABC iron(III) transporter, periplasmic ligand-binding subunit, FbpA; fbpB (SO0743): ABC iron(III) transporter, inner membrane subunit, FbpB; fbpC (SO0742): ABC iron(III) transporter, ATPase subunit, FbpC.
- SO3371-yceI. Site: TTATGATAATGAACATTATTT at -59 (score 4.7). Genes: SO3371: Cytochrome B561; yceI (SO3370): Protein yceI precursor.
- SO3406-SO3407-SO3408. Site: AAATGATATTGTTTATCATTT at -273 (score 5.7). Genes: SO3406: Conserved hypothetical protein; SO3407: Iron-regulated membrane protein; SO3408: Conserved hypothetical inner membrane protein.
- SO3025. Site: AAATGACAATAGTTGTCATTT at -220 (score 5.8). Genes: SO3025: Periplasmic esterase.
- SO2039. Site: AAATGCGAATAATTAGCAATT at -44 (score 5.6). Genes: SO2039: Signalling protein with EAL domain.
- SO4743. Site: AAATAAAAACAATTCTTATTT at -116 (score 5.7). Genes: SO4743: TonB-dependent siderophore receptor.

Regulon: Fur regulon
Biological process: Iron homeostasis
Effector: Iron ion, (Fe2+)
Regulator family: FUR
Regulator locus tag: SO1937
Regulog: Fur - Shewanellaceae
